Pathway figure: The differential flavonoid metabolites in the two Taxus species involved in the phenylpropanoid biosynthesis pathway
Paper: Metabolic Variations of Flavonoids in Leaves of T. media and T. mairei Obtained by UPLC-ESI-MS/MS. Tao Wang, et al. Molecules. 2019 Sep;24(18):3323. PMC6767174, F8

Caption: The differential flavonoid metabolites in the two Taxus species involved in the phenylpropanoid biosynthesis pathway. Red letters indicate the T. media predominantly accumulated metabolites; green letters indicate the T. mairei predominantly accumulated metabolites. Unannotated derivatives of flavonoid metabolites by KEGG are listed in the blue box.
